An enzyme

[Reaction]
* L-alanine = D-alanine

[Reactions in KEGG]
* L-Alanine <=> D-Alanine (R00401)

[Substrates]
* L-alanine

[Products]
* D-alanine

[Pathways]
* D-Amino acid metabolism (map00470)
* Metabolic pathways (map01100)

The enzyme described above: alanine racemase
EC 5.1.1.1
Class: Isomerases > Racemases and epimerases > Acting on amino acids and derivatives
Systematic name: alanine racemase
Also called: L-alanine racemase

[Comment]
* A pyridoxal-phosphate protein.

[Orthologs]
* serine/alanine racemase (vanT, K18348)
* alanine racemase (alr, K01775): E. coli dadX, alr
* Alr-MurF fusion protein (alr-murF, K01798)
* alanine/glutamate racemase (aar, K29026)

[History]
* EC 5.1.1.1 created 1961

[References]
* MARR AG and WILSON PW. The alanine racemase of Brucella abortus. Arch Biochem Biophys 49:424-33 (1954) PMID:13159289
* Wood WA. Amino acid racemases. Methods Enzymol 2:212-217 (1955)
* WOOD WA and GUNSALUS IC. D-Alanine formation; a racemase in Streptococcus faecalis. J Biol Chem 190:403-16 (1951) PMID:14841188
